Reaction: calcidiol (MNXM1371240) + H(+) (MNXM1) + O2 (MNXM735438) + NADPH (MNXM738702) = NADP(+) (MNXM5) + 23S,25-dihydroxyvitamin D3 (MNXM732974) + H2O (WATER)
Mass and charge balanced.

The same reaction in each source database:
- BiGG: H2O H2O + Nicotinamide adenine dinucleotide phosphate + 23S,25-dihydroxyvitamin D3 = H+ + Nicotinamide adenine dinucleotide phosphate - reduced + O2 O2 + 25-Hydroxyvitamin D3

Names: RE1308

Source identifiers: BiGG RE1308C, BiGG RE1308M
MetaNetX MNXR103505
